# CBL (Cbl proto-oncogene)

Organism: Homo sapiens
Source: UbiBrowser, known E3 ligase substrates

E3 family: RING

Substrates (65):
- ABL1 (ABL proto-oncogene 1, non-receptor tyrosine kinase): Parallel studies have demonstrated that p120cbl is a substrate of protein Tyrosine kinases activated by engagement of the T cell antigen receptor and that cbl is phosphorylated by oncogenic forms of the Abl tyrosine kinase; PMID 8770364
- ALK (ALK receptor tyrosine kinase): PMID 22479414
- ARHGEF7 (Rho guanine nucleotide exchange factor 7): PMID 16407834
- BCL2L11 (BCL2 like 11): PMID 18198176
- BCR (BCR activator of RhoGEF and GTPase): PMID 20675402
- CD5 (CD5 molecule): PMID 22199232
- CFTR (CF transmembrane conductance regulator): PMID 22467879
- CRKL (CRK like proto-oncogene, adaptor protein): Cbl was shown to promote the ubiquitylation of CrkL without any apparent effect on its stability; PMID 12671687
- CSF1R (colony stimulating factor 1 receptor): In contrast, the expression of Cbl drastically reduced the vc-Fms-transformed phenotype and the activation of Erk and enhanced Fms ubiquitination via phosphotyrosine residue 977; PMID 11847211
- CTNNB1 (catenin beta 1): This study defines for the first time c-Cbl as a ubiquitin E3 ligase that targets nuclearly active beta-catenin in the Wnt-on phase and uncovers a novel layer of regulation of Wnt signaling; PMID 23744067
- EGFR (epidermal growth factor receptor): On overexpression of the Cbl-binding protein Sprouty, ubiquitination of the EGFR was inhibited, the EGFR was recruited only to the rim of coated pits, and endocytosis of the EGFR was inhibited; PMID 15194809
- EPHA2 (EPH receptor A2): We also show that c-Cbl promotes stimulation-dependent EphA2 degradation; PMID 12496371
- EPHA8 (EPH receptor A8): PMID 20100865
- EPHB1 (EPH receptor B1): Both Cbl phosphorylation and EphB1 ubiquitination were blocked by the Src inhibitor PP2; PMID 18034775
- ERBB2 (erb-b2 receptor tyrosine kinase 2): Whereas retrovirally infected NIH3T3 cells containing the EGFR Y1045F mutation showed dramatically impaired Cbl recruitment, EGFR ubiquitination and delayed EGFR degradation, replacement of the EGFR Cbl binding site by that of ErbB2 or ErbB4 did not affect Cbl recruitment, receptor-ubiquitination, -degradation, -downregulation or ligand degradation; PMID 19263517
- F2RL1 (F2R like trypsin receptor 1): CBL_HUMAN
- FCGR2A (Fc gamma receptor IIa): PMID 22199232
- FGFR1 (fibroblast growth factor receptor 1): Biochemical analysis showed that KGFR is ubiquitinated and degraded after KGF treatment but not after FGF10 treatment, and that the alternative fate of KGFR might depend on the different ability of the receptor to phosphorylate the fibroblast growth factor receptor substrate 2 (FRS2) substrate and to recruit the ubiquitin ligase c-Cbl; PMID 17944804
- FGFR2 (fibroblast growth factor receptor 2): Biochemical analysis showed that KGFR is ubiquitinated and degraded after KGF treatment but not after FGF10 treatment, and that the alternative fate of KGFR might depend on the different ability of the receptor to phosphorylate the fibroblast growth factor receptor substrate 2 (FRS2) substrate and to recruit the ubiquitin ligase c-Cbl; PMID 17944804
- FGFR3 (fibroblast growth factor receptor 3): Our findings suggest that activated Spry2 may interfere with c-Cbl-mediated ubiquitination of FGFR3 by sequestering c-Cbl; PMID 18485666
- FGFR4 (fibroblast growth factor receptor 4): FGFR4 was found to be less ubiquitinated than FGFR1, and different levels of ubiquitination were proposed as a mechanism to regulate their sorting; PMID 18480409
- FGR (FGR proto-oncogene, Src family tyrosine kinase): PMID 12435267
- FLT1 (fms related receptor tyrosine kinase 1): In Flt-1-overexpressing NIH3T3 cells, expression of the wild-type CD2AP enhanced VEGF-stimulated internalization as well as ubiquitination of Flt-1 whereas that of a mutated form of either CD2AP or c-Cbl failed to do so; PMID 15001553
- FRS2 (fibroblast growth factor receptor substrate 2): Here, we demonstrate that Grb2 bound to tyrosine-phosphorylated FRS2 alpha forms a ternary complex with Cbl by means of its Src homology 3 domains resulting in the ubiquitination of fibroblast growth factor (FGF) receptor and FRS2 alpha in response to FGF stimulation; PMID 11997436
- FYN (FYN proto-oncogene, Src family tyrosine kinase): Mutational induction of an open conformation enhanced the susceptibility of kinase-active Fyn to Cbl but was insufficient to promote the ubiquitinylation and degradation of kinase-inactive Fyn; PMID 15208330
- HGS (hepatocyte growth factor-regulated tyrosine kinase substrate): PMID 20029031
- IGF1R (insulin like growth factor 1 receptor): PMID 22199232
- IL2RG (interleukin 2 receptor subunit gamma): The common cytokine receptor gamma(c) is shared by the interleukin-2, -4, -7, -9, -15, and -21 receptors, and is essential for lymphocyte proliferation and survival. We report that the ubiquitin-ligase c-Cbl induces gamma(c) down-regulation.; PMID 16004964
- IL6ST (interleukin 6 cytokine family signal transducer): Deficiency of either Hrs or c-Cbl suppressed gp130 degradation, which leads to a prolonged and amplified IL-6 signal; PMID 18519587
- IRF8 (interferon regulatory factor 8): Furthermore, IRF-8 stability was increased by dominant negative Cbl, and IRF-8 ubiquitination was significantly attenuated in Cbl-/- cells; PMID 15837792
- ITGA5 (integrin subunit alpha 5): Cbl-mediated ubiquitination of alpha5 integrin subunit mediates fibronectin-dependent osteoblast detachment and apoptosis induced by FGFR2 activation; PMID 15728256
- KDR (kinase insert domain receptor): PMID 22199232
- KIT (KIT proto-oncogene, receptor tyrosine kinase): Moreover, we demonstrate that Cbl mediates monoubiquitination of c-Kit and that the receptor is subsequently targeted for lysosomal degradation; PMID 16780420
- LCK (LCK proto-oncogene, Src family tyrosine kinase): This steady state, tonic CD3 monoubiquitylation is mediated by the CD3varepsilon proline-rich sequence, Lck, c-Cbl, and SLAP, which collectively trigger the dynamin-dependent downmodulation, lysosomal sequestration and degradation of surface TCR:CD3 complexes; PMID 20150895
- LRIG1 (leucine rich repeats and immunoglobulin like domains 1): The underlying mechanism involves recruitment of c-Cbl, an E3 ubiquitin ligase that simultaneously ubiquitylates EGFR and LRIG1 and sorts them for degradation; PMID 15282549
- LYN (LYN proto-oncogene, Src family tyrosine kinase): Cbl-mediated degradation of Lyn and Fyn induced by constitutive fibroblast growth factor receptor-2 activation supports osteoblast differentiation; PMID 15190072
- MET (MET proto-oncogene, receptor tyrosine kinase): PMID 17449471
- MPL (MPL proto-oncogene, thrombopoietin receptor): Using siRNA and dominant negative overexpression, we also found that c-Cbl, which is activated by Tpo, acts as an E3 ubiquitin ligase in the ubiquitination of c-Mpl; PMID 19880496
- MST1R (macrophage stimulating 1 receptor): Although Ron and c-Cbl are found also in physical complexes that include Grb2, these associations are insufficient for productive ubiquitylation of Ron; PMID 12802274
- MTOR (mechanistic target of rapamycin kinase): In contrast, MPs activate translation in an mTOR-independent manner due, at least in part, to proteasomal degradation of mTOR by the E3 ubiquitin ligase c-Cbl; PMID 32386556
- MYCBPAP (MYCBP associated protein): We moreover found that AMAP1 is monoubiquitinated, rather than polyubiquitinated, by virtue of Cbl and provide evidence that the ability of AMAP1 to be monoubiquitinated is important for its involvement in invasion; PMID 17255943
- NFATC1 (nuclear factor of activated T cells 1): PMID 22199232
- NGFR (nerve growth factor receptor): Our data suggest a c-Cbl-dependent ubiquitination of p75NTR involved in the regulation of p75NTR signalling; PMID 15337528
- NLRP3 (NLR family pyrin domain containing 3): Once activated, P2Y2 enhances its interaction with NLRP3 and stimulates the recruitment of the E3 ubiquitin ligase CBL to NLRP3, ultimately leading to NLRP3 degradation; PMID 31553908
- PDGFA (platelet derived growth factor subunit A): PMID 17620338
- PDGFRA (platelet derived growth factor receptor alpha): Our previous observations that Cbl overexpression in NIH3T3 cells enhanced the ubiquitination and degradation of the platelet-derived growth factor receptor-alpha (PDGFRalpha) and that the expression of oncogenic Cbl mutants up-regulated the PDGFRalpha signaling machinery strongly suggested that Cbl negatively regulates PDGFRalpha signaling; PMID 10347229
- PDGFRB (platelet derived growth factor receptor beta): Furthermore, the association of PDGFRbeta with c-Cbl, a ubiquitin E3-ligase, as well as the ligand-induced ubiquitination of PDGFRbeta were increased in LRP1-deficient fibroblasts; PMID 15753096
- PIK3CG (phosphatidylinositol-4,5-bisphosphate 3-kinase catalytic subunit gamma): Biochemical and molecular analyses revealed that the attenuated PI3K signaling induced by FGFR2 activation is due to increased Cbl-PI3K molecular interaction mediated by the Cbl Y731 residue, which results in increased PI3K ubiquitination and proteasome degradation; PMID 18374639
- PIK3R1 (phosphoinositide-3-kinase regulatory subunit 1): Cbl ubiquitination of p85 is essential for Epo-induced EpoR endocytosis.; PMID 24113870
- PLCG1 (phospholipase C gamma 1): PMID 16467851
- RIGI (RNA sensor RIG-I): Siglec-G-induced recruitment of SHP2 and the E3 ubiquitin ligase c-Cbl to RIG-I leads to RIG-I degradation via K48-linked ubiquitination at Lys813 by c-Cbl.; PMID 23374343
- S100B (S100 calcium binding protein B): Importantly, cellular c-Cbl ubiquitinated and degraded Nef proteins produced by HIV-1 NL4-3 virions, and ultimately attenuated HIV-1 virulence for infection of THP1 cells; PMID 33329486
- SH3KBP1 (SH3 domain containing kinase binding protein 1): CBL_HUMAN
- SORBS2 (sorbin and SH3 domain containing 2): Cbl-ArgBP2 complex mediates ubiquitination and degradation of c-Abl; PMID 12475393
- SPRED2 (sprouty related EVH1 domain containing 2): PMID 22199232
- SPRY2 (sprouty RTK signaling antagonist 2): Human Sprouty2 (hSpry2) binds the catalytic RING Finger of Casitas B-lineage lymphoma (c-Cbl), an E3 ubiquitin ligase that has been identified to target EGFR degradation; PMID 16780213
- SRC (SRC proto-oncogene, non-receptor tyrosine kinase): We tested the hypothesis that Src family kinases (SFK) contribute to c-Cbl-mediated degradation of the platelet-derived growth factor (PDGF) alpha receptor (alphaPDGFR); PMID 10734113
- STAP2 (signal transducing adaptor family member 2): In contrast, over-expression of Cbl induced STAP-2 degradation; PMID 19401194
- STAT5A (signal transducer and activator of transcription 5A): PMID 22199232
- STAT5B (signal transducer and activator of transcription 5B): PMID 22199232
- SYK (spleen associated tyrosine kinase): In c-Cbl-deficient mice, Syk is not ubiquitinated, implicating c-Cbl as the E3 ligase involved in Syk ubiquitination; PMID 15701717
- TEK (TEK receptor tyrosine kinase): PMID 23754070
- VAV1 (vav guanine nucleotide exchange factor 1): A major CBL-B associated protein was identified as mono-ubiquitinated Vav, a nucleotide exchange factor for Rac1; PMID 11857085
- YES1 (YES proto-oncogene 1, Src family tyrosine kinase): PMID 21596750
- ZAP70 (zeta chain of T cell receptor associated protein kinase 70): Phosphorylation control of the ubiquitin ligase Cbl is conserved in choanoflagellates.; PMID 29498112
